MNXR99375: Beta oxidation of fatty acid

Reaction: NADH (MNXM10) + acetyl-CoA (MNXM1104266) + FADH2 (MNXM1105762) + C6:1 fatty acyl-coa, derived from C18:3 (MNXM164652) = FAD (MNXM1364149) + C8:1 fatty acyl-coa, derived from C18:3 (MNXM162938) + CoA (MNXM727276) + NAD(+) (MNXM8) + H2O (WATER)
Not balanced or not checked.

The same reaction in each source database:
- BiGG FAOXC81_5Zm (Beta oxidation of fatty acid): Acetyl-CoA + Flavin adenine dinucleotide reduced + H+ + Nicotinamide adenine dinucleotide - reduced + C6:1 fatty acyl-coa, derived from C18:3 = Coenzyme A + Flavin adenine dinucleotide oxidized + H2O H2O + Nicotinamide adenine dinucleotide + C8:1 fatty acyl-coa, derived from C18:3
